enabled by RSC30 Scer
Organism: Saccharomyces cerevisiae S288C
Type: Gene Ontology causal activity model

Activities:
1. sequence-specific DNA binding, enabled by RSC30 [direct assay: PMID 32188943]
   occurs in: RSC-type complex [PMID 32188943]
   part of: chromatin remodeling [PMID 32188943]

Gene products: RSC30